Identification of diagnostic and prognostic biomarkers in lung adenocarcinoma through integrated bioinformatics analysis and real time PCR validation
Identification of diagnostic and prognostic biomarkers in lung adenocarcinoma through integrated bioinformatics analysis and real time PCR validation. Rasoul Hossein Zadeh, et al. Sci Rep. 2026;16(NA). PMC12913981, F8

Gene ontology analyses of DEGs, functional annotation, and pathway enrichment analyses
